Operon: yhdWXYZ
Species: Escherichia coli K-12 MG1655
Database: RegulonDB 14.5
Location: 3419042-3423194, forward strand
Promoter sequences: the transcription start is the capital letter

Genes in order:
1. yhdW (b3268): putative ABC transporter periplasmic binding protein YhdW
2. yhdX (b3269): putative ABC transporter membrane subunit YhdX
3. yhdY (b3270): putative ABC transporter membrane subunit YhdY
4. yhdZ (b3271): putative ABC transporter ATP-binding subunit YhdZ

Transcription units:
- yhdW, yhdX, yhdY, yhdZ, from promoter yhdWp (sigma54), start -70 from yhdW, sequence cagcttattgcgacgcgaaatcgtgcgcaaaagctggcactacttttgcttataagaggaTggccacagacaggtaaaaga; activated by NtrC phosphorylated dimer. Unrated evidence, PMID 11121068.
